B3GNT2, UDP-GlcNAc:betaGal beta-1,3-N-acetylglucosaminyltransferase 2 (Homo sapiens)
============================================================

Lipid-related gene in the LIPID MAPS Proteome Database (LMP001370). Gene ID 10678. UniProt Q9NY97.

Synonyms: B3GN-T2; B3GNT; B3GNT-2; B3GNT1; BETA3GNT; BGNT2; BGnT-2
Alternate names: UDP-GlcNAc:betaGal beta-1,3-N-acetylglucosaminyltransferase 2; beta3Gn-T1; beta3Gn-T2; beta-1,3-Gn-T1; beta-1,3-Gn-T2; beta-1,3-N-acetylglucosaminyltransferase bGnT-1; beta-1,3-N-acetylglucosaminyltransferase bGnT-2; UDP-GlcNAc:betaGal beta-1,3-N-acetylglucosaminyltransferase 1
Map Location: 2p15
EC Number: 2.4.1.-
Summary: This gene encodes a member of the beta-1,3-N-acetylglucosaminyltransferase family. This enzyme is a type II transmembrane protein. It prefers the substrate of lacto-N-neotetraose, and is involved in the biosynthesis of poly-N-acetyllactosamine chains. [provided by RefSeq, Jul 2008]
Cofactor: Name=Mn(2+); Xref=ChEBI
Function: Catalyzes the initiation and elongation of poly-N- acetyllactosamine chains.
Pathway: Protein modification; protein glycosylation.
Similarity: Belongs to the glycosyltransferase 31 family.
Subcellular Location: Golgi apparatus membrane ; Single-pass type II membrane protein .
Subunit: Interacts with B3GNT8; this interaction greatly increases B3GNT2 catalytic activity, independently of B3GNT8 enzymatic activity.
Tissue Specificity: Ubiquitous.
KEGG pathways: Glycosaminoglycan biosynthesis - keratan sulfate
Reactome pathways: Keratan sulfate biosynthesis; Keratan sulfate/keratin metabolism; O-linked glycosylation
GO function: galactosyltransferase activity (IEA)
GO process: axon guidance (IEA); carbohydrate metabolic process (TAS); cellular protein metabolic process (TAS); glycosaminoglycan metabolic process (TAS); keratan sulfate biosynthetic process (TAS); keratan sulfate metabolic process (TAS); O-glycan processing (TAS); post-translational protein modification (TAS); sensory perception of smell (IEA); small molecule metabolic process (TAS)
GO component: extracellular vesicular exosome (IDA); Golgi membrane (TAS); integral component of membrane (IEA)
Domains: Glycosyl transferase, family 31